PFKFB2 (6-phosphofructo-2-kinase/fructose-2,6-biphosphatase 2)
Bos taurus, PhosphoSitePlus regulatory sites

Protein type: Carbohydrate Metabolism - fructose and mannose; EC 2.7.1.105; EC 3.1.3.46; Kinase, other; Motility/polarity/chemotaxis; Phosphatase (non-protein)
UniProt: P26285

Modified sites with a known effect (3):
- S467 phosphorylation: PVRMRRNsFTPLSSS | function: molecular association, regulation; enzymatic activity, induced | other binding: Other (induced) | PMID 2846551; 9211863
- T476 phosphorylation: TPLSSSNtIRRPRNY | function: enzymatic activity, induced | PMID 2846551
- S484 phosphorylation: IRRPRNYsVGSRPLQ | function: enzymatic activity, induced | PMID 9211863
